A logical model


Species
- Hsl1: levels 0-1. Activation depends on bud presence.  Inhibits Swe1 (mecanism is unclear.)
- Clb2: levels 0-2. B-type cyclin essential for mitosis, present in S/G2/M phase (represents both Clb1 and Clb2 in the model).
- MASS: levels 0-2. Represents the mass of the cell. Considered an input in this model.  We assume that mass increase inpacts the cell cycle by increasing Cyclins concentration in the nucleus.  In the wild-type, MASS has to cross the first threshold to initiate the cycle.   MASS has to cross the second threshold to overcome the morphogenesis checkpoint inhibition of Clb2.
- SBF: levels 0-1. Transcription factor, activated by the G1 cyclins, and thus indirectly by mass (cf yeast cell cycle core model)  Activates the transcription of SBF activates the transcription of Swe1
- Swe1: levels 0-2. Kinase. Budding yeast homologue of Wee1.  Activated by the MBF and inhibited by Hsl1 and Hsl7.  Inhibits Clb2 activity by phosphorylating its Cdk partner Cdc28 on tyrosine-19.
- Mpk1: levels 0-1. Kinase. Budding yeast homologue of Wee1.  Activated by the MBF and inhibited by Hsl1 and Hsl7.  Inhibits Clb2 activity by phosphorylating its Cdk partner Cdc28 on tyrosine-19.
- Mih1: levels 0-2. Phosphatase.Budding yeast homologue of Cdc25.  Activates Clb2 by removing an inhibitory phosphate from Cdc28 on tyrosine-19.
- BUD: levels 0-1. Mass acts indirectly on BUD, through Cln2, Cln3 and Clb5 which are not represented here for the sake of simplicity. In this model mass is thus required to activate BUD.  Hsl1 and Hsl7 are recruited and activated at the bud neck, where they can inactivate Swe1.  When BUD formation fails, a MAPK pathway is thought to inhibit Mih1.

Logical rules
- Hsl1: level 1 if active inputs are exactly {BUD}; otherwise 0
   inputs: BUD (activates)
- Clb2: level 2 if active inputs are exactly {MASS (threshold 1)}; level 2 if active inputs are exactly {MASS (threshold 1), Mih1 (threshold 1)}; level 2 if active inputs are exactly {MASS (threshold 1), Mih1 (threshold 2)}; level 2 if active inputs are exactly {MASS (threshold 1), Mih1 (threshold 2), Swe1 (threshold 1)}; level 2 if active inputs are exactly {MASS (threshold 1), Mih1 (threshold 2), Swe1 (threshold 2)}; level 2 if active inputs are exactly {MASS (threshold 2)}; level 2 if active inputs are exactly {MASS (threshold 2), Swe1 (threshold 1)}; level 2 if active inputs are exactly {MASS (threshold 2), Mih1 (threshold 1)}; level 2 if active inputs are exactly {MASS (threshold 2), Mih1 (threshold 1), Swe1 (threshold 1)}; level 2 if active inputs are exactly {MASS (threshold 2), Mih1 (threshold 1), Swe1 (threshold 2)}; level 2 if active inputs are exactly {MASS (threshold 2), Mih1 (threshold 2)}; level 2 if active inputs are exactly {MASS (threshold 2), Mih1 (threshold 2), Swe1 (threshold 1)}; level 2 if active inputs are exactly {MASS (threshold 2), Mih1 (threshold 2), Swe1 (threshold 2)}; level 1 if active inputs are exactly {MASS (threshold 1), Swe1 (threshold 1)}; level 1 if active inputs are exactly {MASS (threshold 1), Swe1 (threshold 2)}; level 1 if active inputs are exactly {MASS (threshold 1), Mih1 (threshold 1), Swe1 (threshold 1)}; level 1 if active inputs are exactly {MASS (threshold 1), Mih1 (threshold 1), Swe1 (threshold 2)}; level 1 if active inputs are exactly {MASS (threshold 2), Swe1 (threshold 2)}; otherwise 0
   inputs: MASS (activates), MASS (activates), Swe1 (inhibits), Swe1 (inhibits), Mih1 (activates), Mih1 (activates)
- MASS: level 2 if active inputs are exactly {MASS (threshold 2)}; level 1 if active inputs are exactly {MASS (threshold 1)}; otherwise 0
   inputs: MASS (activates), MASS (activates)
- SBF: level 1 if active inputs are exactly {MASS}; otherwise 0
   inputs: Clb2 (inhibits), MASS (activates)
- Swe1: level 2 if active inputs are exactly {SBF}; level 1 if active inputs are exactly {SBF, Clb2 (threshold 2)}; level 1 if active inputs are exactly {Hsl1, SBF}; otherwise 0
   inputs: Hsl1 (inhibits), Clb2 (inhibits), SBF (activates)
- Mpk1: level 1 if active inputs are exactly {}; otherwise 0
   inputs: BUD (inhibits)
- Mih1: level 1 if active inputs are exactly {}; level 2 if active inputs are exactly {Clb2}; level 1 if active inputs are exactly {Mpk1, Clb2}; otherwise 0
   inputs: Clb2 (activates), Mpk1 (inhibits)
- BUD: level 1 if active inputs are exactly {MASS}; otherwise 0
   inputs: MASS (activates)

This is MorphogenesisCheckPoint (GINsim logical model, repository PlantSimLab/ADAM).

Publication: PMID 14691135, PMID 11283616

Leaning on the differential model published by Ciliberto et al (2003), we have delineated a logical model for the regulatory network monitoring the formation of the bud (BUD), called the morphogenetic check-point (MCP). 
This model accounts for the fact that the cell cycle is temporary blocked in G2 phase in case of budding defect. This G2 blocking can be bypassed in the presence of high Clb2 activity level, which correlates with the growth of the cell. Consequently, nuclear division occurs without cell division, thereby giving rise to dinucleate cells. To properly model this phenomenon, we have considered a second threshold for the MASS component, which denotes a mass large enough to bypass G2 arrest.
This logical model recapitulates the wild-type and knockout phenotypes considered by Ciliberto et al (2003), as well as three additional knockout mutants described in Harrison et al (2001). As this model focuses on Clb2 activation depending on the mass of the cell, its dynamics is analysed in terms of stable states for each possible value of MASS.